domoic acid
Homo sapiens, Comparative Toxicogenomics Database, MeSH C012301

Domoic acid results in increased expression of mRNA:
- BAX (PMID 18293405)

Domoic acid affects the expression of mRNA:
- BCL2 (PMID 18293405)

Effects on cell and tissue processes:
- domoic acid affects cellular calcium ion homeostasis, in Neurons (PMID 33713149)
- domoic acid results in increased detection of oxidative stress, in Hep G2 Cells (PMID 35307467)
- [domoic acid results in increased detection of oxidative stress] which results in increased abundance of Malondialdehyde, in Hep G2 Cells (PMID 35307467)
- domoic acid results in increased DNA catabolic process, endonucleolytic, in Hep G2 Cells (PMID 35307467)
